coproporphyrin I(in) + ATP + H2O = coproporphyrin I(out) + ADP + phosphate + H(+)
Rhea reaction RHEA:66768

Left side:
- coproporphyrin I [coproporphyrin I(4−)] (inside): CHEBI:167478; formula C36H34N4O8, charge -4; SMILES CC1=C(CCC(=O)[O-])c2cc3[nH]c(cc4nc(cc5[nH]c(cc1n2)c(CCC(=O)[O-])c5C)C(CCC(=O)[O-])=C4C)c(CCC(=O)[O-])c3C
- ATP [ATP(4−)]: CHEBI:30616; formula C10H12N5O13P3, charge -4; SMILES Nc1ncnc2c1ncn2[C@@H]1O[C@H](COP(=O)([O-])OP(=O)([O-])OP(=O)([O-])[O-])[C@@H](O)[C@H]1O
- H2O [water]: CHEBI:15377; formula H2O, charge 0; SMILES O
Right side:
- coproporphyrin I [coproporphyrin I(4−)] (outside): CHEBI:167478; formula C36H34N4O8, charge -4; SMILES CC1=C(CCC(=O)[O-])c2cc3[nH]c(cc4nc(cc5[nH]c(cc1n2)c(CCC(=O)[O-])c5C)C(CCC(=O)[O-])=C4C)c(CCC(=O)[O-])c3C
- ADP [ADP(3−)]: CHEBI:456216; formula C10H12N5O10P2, charge -3; SMILES Nc1ncnc2c1ncn2[C@@H]1O[C@H](COP(=O)([O-])OP(=O)([O-])[O-])[C@@H](O)[C@H]1O
- phosphate [hydrogenphosphate]: CHEBI:43474; formula HO4P, charge -2; SMILES O=P([O-])([O-])O
- H(+) [hydron]: CHEBI:15378; formula H, charge 1; SMILES [H+]
Reaction SMILES (left to right): CC1=C2/C=C3\N=C(/C=C4\N/C(=C\C5=N/C(=C\C(=C1CCC(=O)[O-])N2)C(C)=C5CCC(=O)[O-])C(C)=C4CCC(=O)[O-])C(C)=C3CCC(=O)[O-].NC1=NC=NC2=C1N=CN2[C@@H]1O[C@H](COP(=O)([O-])OP(=O)([O-])OP(=O)([O-])[O-])[C@@H](O)[C@H]1O.[H]O[H]>>CC1=C2/C=C3\N=C(/C=C4\N/C(=C\C5=N/C(=C\C(=C1CCC(=O)[O-])N2)C(C)=C5CCC(=O)[O-])C(C)=C4CCC(=O)[O-])C(C)=C3CCC(=O)[O-].NC1=NC=NC2=C1N=CN2[C@@H]1O[C@H](COP(=O)([O-])OP(=O)([O-])[O-])[C@@H](O)[C@H]1O.O=P([O-])([O-])O.[H+]
Status: approved, transport across a membrane, chemically balanced.

Enzymes curated in Swiss-Prot (5 proteins, 5 organisms):
- Mus musculus (Mouse): Abcb6, ATP-binding cassette sub-family B member 6 (Q9DC29; physiological direction left-to-right; experimental; PMID:27507172)
- Homo sapiens (Human): ABCB6, ATP-binding cassette sub-family B member 6 (Q9NP58; physiological direction left-to-right; by similarity)
- Mesocricetus auratus (Golden hamster): ABCB6, ATP-binding cassette sub-family B member 6 (A0A125QXJ1; physiological direction left-to-right; by similarity)
- Rattus norvegicus (Rat): Abcb6, ATP-binding cassette sub-family B member 6 (O70595; physiological direction left-to-right; by similarity)
- Xenopus tropicalis (Western clawed frog) (Silurana tropicalis): abcb6, ATP-binding cassette sub-family B member 6 (Q08D64; physiological direction left-to-right; by similarity)

Literature: PMID:27507172
